Pathway: L-asparagine biosynthesis
Organism: Lactobacillus delbrueckii subsp. bulgaricus (strain ATCC BAA-365 / Lb-18)

Class: Amino-acid biosynthesis

Sub-pathway: L-asparagine from L-aspartate (ammonia route)
Step 1 of 1: Aspartate--ammonia ligase, gene asnA (LBUL_1110), UniProt Q04A69, EC 6.3.1.1
  L-aspartate + NH4(+) + ATP = L-asparagine + AMP + diphosphate + H(+) [RHEA:11372]
  Location: Cytoplasm
  Evidence for the pathway: by sequence model
